4-hydroxybenzoate biosynthesis II (bacteria)

Organism: Escherichia coli K-12 MG1655
Source: EcoCyc 27.1

Identifier: PWY-5755
Synonyms: p-hydroxybenzoate biosynthesis II
Pathway class: 4-Hydroxybenzoate Biosynthesis
Part of: superpathway of ubiquinol-8 biosynthesis (early decarboxylation)
Linked pathways: 4-hydroxybenzoate -> ubiquinol-8 biosynthesis (early decarboxylation); chorismate -> chorismate biosynthesis I
Evidence: experimental
References: PMID 11583838

Summary:
General Background

4-hydroxybenzoate (p-hydroxybenzoate) is a precursor of the important electron carrier ubiquinone (see an ubiquinone). In bacteria and fungi 4-hydroxybenzoate is produced from chorismate by the enzyme chorismate lyase. Chorismate is a key intermediate and branch point in the biosynthesis of many aromatic compounds including amino acids, quinones, catechols and some vitamins [PMID 1644758, 8012607].

About This Pathway

In E. coli chorismate lyase catalyzes the first committed step in the pathway from chorismate to ubiquinol-8 (the reduced form of ubiquinone-8, ubiquinone-8 + 2 H+ [in] + 2 e- => ubiquinol-8). In this reaction the pyruvyl moiety is removed from chorismate by cleavage of a carbon-oxygen bond. Pyruvate is released with concomitant ring aromatization to produce 4-hydroxybenzoate. As shown in the pathway links, 4-hydroxybenzoate enters the ubiquinol-8 biosynthetic pathway via conjugation with all-trans-octaprenyl diphosphate [PMID 11455603].

chorismate lyase retains the product of the reaction, 4-hydroxybenzoate, and is efficiently inhibited by it, suggesting that this inhibition may present a control mechanism for ubiquinone biosynthesis [PMID 11455603, 11825618].

Review: Meganathan, R. and O. Kwon (2009) "Biosynthesis of Menaquinone (Vitamin K2) and Ubiquinone (Coenzyme Q)" EcoSal 3.6.3.3

Steps:
1. chorismate => 4-hydroxybenzoate + pyruvate (EC 4.1.3.40; CHORPYRLY-RXN)
   enzyme: chorismate lyase, encoded by ubiC (b4039); inhibited by vanillate (competitive), 4-hydroxybenzaldehyde (competitive), 4-hydroxybenzoate (competitive), 3-(carboxymethylaminomethyl)-4-hydroxybenzoate (competitive), 4-hydroxybenzaldehyde, vanillate; Km chorismate 9.7 µM, chorismate 6.1 µM, chorismate 29 µM; kcat chorismate 0.82 /s, chorismate 1.7 /s; evidence: experimental, PMID 1644758, 1644192, 8012607, 11825618, 16343413. Note: Although in vitro activity was not convincingly obtainable, CPL appears capable of converting 4-amino-4-deoxychorismate to 4-aminobenzoate in vivo upon overexpression [PMID 1644758]. CPL does not accept isochorismate as a substrate, suggesting a hydroxy or amino function in the 4-position is essential for activity [PMID 8012607].  No reverse reaction was observed using 4-hydroxybenzoate and pyruvate at concentrations up to 25 mM and 250 mM, respectively [PMID 8012607]. The equilibrium constant for the reaction is approximately 1037.

Genes (1): ubiC
